Tnfrsf17 (MGI:MGI:1343050)
GO-CAM causal activity model. Organism: Mus musculus.

Annotated activities:
- Tnfrsf17 acts causally upstream of or within lymphocyte homeostasis (acts on population of long lived plasma cell) [mutant phenotype: PMID 14707116]